# C1b-C2a:O2b-*:C2b-C2b; C1x-C2x:*-*:C1x+C2y-C1x+C2y; C2a-C1x:*-C1z:C2y-C2y; C2c-C1z:*-C1x:C1a+C1b+C2b-C1a+C1x+C2b
KEGG reaction class RC02434 (atom-type changes at the reaction centre, the different atoms and the matched atoms)

## Substrate-product pairs
- Copalyl diphosphate / Isopimara-7,15-diene
- 9alpha-Copalyl diphosphate / 9beta-Pimara-7,15-diene

## Reactions
- Copalyl diphosphate <=> Isopimara-7,15-diene + Diphosphate (R09111)
- 9alpha-Copalyl diphosphate <=> 9beta-Pimara-7,15-diene + Diphosphate (R09117)

## Pathways
- Diterpenoid biosynthesis (rn00904)
- Biosynthesis of secondary metabolites (rn01110)

## Orthologs
- isopimara-7,15-diene synthase /copalyl diphosphate synthase [EC:4.2.3.44 5.5.1.12] (K14042)
- syn-pimara-7,15-diene synthase [EC:4.2.3.35] (K14046)
